beta-D-Gal-(1->3)-alpha-D-GalNAc-(1->3)-alpha-D-GlcNAc-PP-Und (cpd47384) in ModelSEED biochemistry

formula C77H126N2O22P2, charge -2, mass 1493.79; SMILES CC(=O)N[C@H]1[C@@H](O[C@H]2[C@H](O)[C@@H](CO)O[C@H](OP(=O)([O-])OP(=O)([O-])OC/C=C(/C)CC/C=C(/C)CC/C=C(/C)CC/C=C(/C)CC/C=C(/C)CC/C=C(/C)CC/C=C(/C)CC/C=C(/C)CC/C=C(/C)CC/C=C(/C)CCC=C(C)C)[C@@H]2NC(C)=O)O[C@H](CO)[C@H](O)[C@@H]1O[C@@H]1O[C@H](CO)[C@H](O)[C@H](O)[C@H]1O; InChIKey DTHGKYAZBNWFMJ-DUILIUGGSA-L

Synonyms: beta-D-Gal-(1->3)-alpha-D-GalNAc-(1->3)-alpha-D-GlcNAc-PP-undecaprenol; beta-D-galactopyranosyl-(1->3)-N-acetyl-alpha-D-galactosaminyl-(1->3)-N-acetyl-alpha-D-glucosaminyl-diphospho-ditrans,octacis-undecaprenol

MetaCyc CPD-23793

Formed in:
- UDP-D-galactopyranose + alpha-D-GalNAc-(1->3)-alpha-D-GlcNAc-PP-Und <=> UDP + H+ + beta-D-Gal-(1->3)-alpha-D-GalNAc-(1->3)-alpha-D-GlcNAc-PP-Und (rxn57149)
Consumed in:
- GDP-beta-L-fucose + beta-D-Gal-(1->3)-alpha-D-GalNAc-(1->3)-alpha-D-GlcNAc-PP-Und <=> GDP + H+ + alpha-L-Fuc-(1->2)-beta-D-Gal-(1->3)-alpha-D-GalNAc-(1->3)-alpha-D-GlcNAc-PP-undecaprenol (rxn57922)
- UDP-D-galactopyranose + beta-D-Gal-(1->3)-alpha-D-GalNAc-(1->3)-alpha-D-GlcNAc-PP-Und <=> UDP + H+ + alpha-D-Gal-(1->3)-beta-D-Gal-(1->3)-alpha-D-GalNAc-(1->3)-alpha-D-GlcNAc-PP-undecaprenol (rxn59009)
- UDP-N-acetylglucosamine + beta-D-Gal-(1->3)-alpha-D-GalNAc-(1->3)-alpha-D-GlcNAc-PP-Und <=> UDP + H+ + beta-D-GlcNAc-(1->3)-beta-D-Gal-(1->3)-alpha-D-GalNAc-(1->3)-alpha-D-GlcNAc-PP-undecaprenol (rxn60556)